EC 4.2.1.112: acetylene hydratase

Other names: AHy
Class: Lyases (EC 4.-.-.-) > Carbon-oxygen lyases (EC 4.2.-.-) > Hydro-lyases (EC 4.2.1.-)
Reaction catalysed:
- acetaldehyde = acetylene + H2O
Rhea reactions: acetaldehyde = acetylene + H2O (RHEA:17885)
Comments:
- The tungsten center binds a water molecule that is activated by an adjacent aspartate residue, enabling it to attack acetylene bound in a distinct hydrophobic pocket.
- Ethylene cannot act as a substrate.
Cofactors recorded on its proteins: [4Fe-4S] cluster (1), W-bis(molybdopterin guanine dinucleotide) (1)

Swiss-Prot proteins (1 in 1 organisms):
- Syntrophotalea acetylenica (Pelobacter acetylenicus): Q71EW5
